The Artificial Supramolecular Lithium Channel (ASLC) Family (TC 1.D.238)

Transporter Classification Database family. Class 1: Channels/Pores; subclass 1.D: Non-Ribosomally Synthesized Channels.

The Artificial Supramolecular Lithium Channel (ASLC) Family Lithium ions have been applied in the clinic in the treatment of psychiatric disorders. Zhang et al. 2023 reported making artificial supramolecular lithium channels composed of pore-containing small aromatic molecules. By adjusting the lumen size and coordination numbers, they found that one of the supramolecular channels developed showed unprecedented transmembrane transport of exogenous lithium ions with a Li+ /Na+ selectivity ratio of 23.0, which is in the same level of that of natural Na+ channels. Four coordination sites inside channels were found to be the basic requirement for ion transport function. This artificial lithium channel displays low transport of physiological Na+, K+, Mg2+, and Ca2+ ions. This highly selective Li+ channel may become an important tool for studying the physiological role of intracellular lithium ions (Zhang et al. 2023 ).